CAMP: innate immunity interactions
Curated in InnateDB. Organism: Homo sapiens.

ART1 interacts with CAMP (adp ribosylation reaction; ART1 as enzyme, CAMP as enzyme target; CAMP dna). enzymatic study, PMID 25128692
CAMP interacts with CREB1 (transcriptional regulation; CAMP dna). electrophoretic mobility supershift assay, epithelial cell, colonic adenocarcinoma cell line, PMID 19531482; affinity chromatography technology, epithelial cell, colonic adenocarcinoma cell line, PMID 19531482; chromatin immunoprecipitation assays, epithelial cell, colonic adenocarcinoma cell line, PMID 19531482
CAMP interacts with Gapdh (physical association). affinity chromatography technology, macrophage, ascites, PMID 19605696
CAMP interacts with JUN (transcriptional regulation; CAMP dna). electrophoretic mobility supershift assay, epithelial cell, colonic adenocarcinoma cell line, PMID 19531482; affinity chromatography technology, epithelial cell, colonic adenocarcinoma cell line, PMID 19531482; chromatin immunoprecipitation assays, epithelial cell, colonic adenocarcinoma cell line, PMID 19531482
CAMP physically interacts with P2RX7 (physical interaction; CAMP as stimulator; CAMP dna). competition binding, monocyte, connective tissue, PMID 15067080
Cleavage reaction involving CAMP and KLK5 (cleavage; KLK5 as enzyme, CAMP as enzyme target; CAMP dna). mass spectrometry studies of complexes, skin, PMID 17012259
Cleavage reaction involving CAMP and KLK7 (cleavage; KLK7 as enzyme, CAMP as enzyme target; CAMP dna). mass spectrometry studies of complexes, PMID 17012259
Cleavage reaction involving CAMP and PGC (cleavage; PGC as enzyme, CAMP as enzyme target; CAMP dna). protease assay, seminal plasma, PMID 12759353
Cleavage reaction involving CTSG and CAMP (cleavage; CTSG as enzyme, CAMP as enzyme target; CAMP dna). protease assay, neutrophil, PMID 11389039
Cleavage reaction involving CTSK and CAMP (cleavage reaction). protease assay, PMID 25884905
Cleavage reaction involving CTSS and CAMP (cleavage reaction). protease assay, PMID 25884905
Cleavage reaction involving ELANE and CAMP (cleavage; ELANE as enzyme, CAMP as enzyme target; CAMP dna). protease assay, neutrophil, PMID 11389039
Cleavage reaction involving PRTN3 and CAMP (cleavage; PRTN3 as enzyme, CAMP as enzyme target; CAMP dna). protease assay, neutrophil, PMID 11389039
Complex of 4 interactors (physical association; CAMP dna). chromatin immunoprecipitation assay, epithelial cell of lung, lung adenocarcinoma cell line, PMID 25078430
FOS interacts with CAMP (transcriptional regulation; CAMP dna). electrophoretic mobility supershift assay, epithelial cell, colonic adenocarcinoma cell line, PMID 19531482; affinity chromatography technology, epithelial cell, colonic adenocarcinoma cell line, PMID 19531482; chromatin immunoprecipitation assays, epithelial cell, colonic adenocarcinoma cell line, PMID 19531482
GAPDH interacts with CAMP (physical association). affinity chromatography technology, monocyte, peripheral blood, PMID 19605696; solid phase assay, PMID 19605696
IGF1R interacts with CAMP (physical association). anti bait coimmunoprecipitation, epithelial cell, breast adenocarcinoma cell line, PMID 21685939; affinity chromatography technology, PMID 21685939
VDR interacts with CAMP (transcriptional regulation; CAMP dna). chromatin immunoprecipitation assay, squamous epithelial cell, tongue, PMID 15322146